Pathway: glycine biosynthesis
Organism: Bacillus pumilus (strain SAFR-032)

Class: Amino-acid biosynthesis

Sub-pathway: glycine from L-serine
Step 1 of 1: Serine hydroxymethyltransferase, gene glyA (BPUM_3335), UniProt A8FIC1, EC 2.1.2.1
  (6R)-5,10-methylene-5,6,7,8-tetrahydrofolate + glycine + H2O = (6S)-5,6,7,8-tetrahydrofolate + L-serine [RHEA:15481]
  Cofactors: pyridoxal 5'-phosphate
  Location: Cytoplasm
  Evidence for the pathway: by sequence model
